EC 2.4.2.50: cyanidin 3-O-galactoside 2''-O-xylosyltransferase

Class: Transferases (EC 2.-.-.-) > Glycosyltransferases (EC 2.4.-.-) > Pentosyltransferases (EC 2.4.2.-)
Reaction catalysed:
- cyanidin 3-O-beta-D-galactoside + UDP-alpha-D-xylose = cyanidin 3-O-[beta-D-xylosyl-(1->2)-beta-D-galactoside] + UDP + H(+)
Rhea reactions: cyanidin 3-O-beta-D-galactoside + UDP-alpha-D-xylose = cyanidin 3-O-[beta-D-xylosyl-(1->2)-beta-D-galactoside] + UDP + H(+) (RHEA:35435)
Comments:
- Isolated from the plant Daucus carota (Afghan cultivar carrot).
Pathways recorded on its proteins:
- Pigment biosynthesis; anthocyanin biosynthesis (1)

Swiss-Prot proteins (1 in 1 organisms):
- Actinidia chinensis var. chinensis (Chinese soft-hair kiwi): F3GGT1 (A0A2R6QXF8)
